Dand5 (MGI:MGI:1344365)
GO-CAM causal activity model. Organism: Mus musculus.

Annotated activities:
- Dand5 acts causally upstream of or within regulation of transforming growth factor beta receptor signaling pathway [direct assay: PMID 10208746]
- Dand5 acts causally upstream of or within determination of left/right symmetry [mutant phenotype: PMID 15466485]
- Dand5 acts causally upstream of or within negative regulation of transforming growth factor beta receptor signaling pathway [genetic interaction: PMID 14721776]